KAUFMANN_DEX/DEX+CHX-TREATMENT_NOT-CHX_UP
Arabidopsis thaliana, PlantGSEA

Up-genes were selected if they were detected as differentially expressed upon both the Dex and Dex+Chx treatments but not upon the Chx treatment (Table S5 PubmedID:20360106)

Collection: Literature

Genes (204):
ABF2, ABO3, AGL50, AOX1D, AT1G01448, AT1G02460, AT1G04470, AT1G04660, AT1G04990, AT1G06135, AT1G06137, AT1G06148, AT1G06210, AT1G07450, AT1G08165, AT1G12570, AT1G16225, AT1G19620, AT1G21540, AT1G23110, AT1G24110, AT1G24320, AT1G27570, AT1G27870, AT1G36622,
AT1G42480, AT1G45010, AT1G47395, AT1G48700, AT1G49900, AT1G50630, AT1G53625, AT1G58225, AT1G60110, AT1G62975, AT1G66110, AT1G68240, AT1G68780, AT1G73510, AT1G75890, AT1G76210, AT1G76470, AT1G77525, AT1G78400, AT2G03130, AT2G05580, AT2G18150, AT2G21640, AT2G23270, AT2G25625,
AT2G32550, AT2G33260, AT2G38823, AT2G39950, AT2G41800, AT2G42485, AT2G42885, AT2G44770, AT2G47540, AT3G02500, AT3G04700, AT3G05400, AT3G05727, AT3G06660, AT3G09380, AT3G11930, AT3G13940, AT3G22510, AT3G22570, AT3G25573, AT3G26700, AT3G27930, AT3G28570, AT3G28620, AT3G29633,
AT3G33528, AT3G43110, AT3G43930, AT3G44150, AT3G44160, AT3G44510, AT3G46680, AT3G50180, AT3G50590, AT3G51220, AT3G53600, AT3G54520, AT3G54530, AT3G55710, AT3G57020, AT3G58150, AT4G10370, AT4G14370, AT4G14695, AT4G15765, AT4G15980, AT4G17810, AT4G18425, AT4G19430, AT4G26460,
AT4G28811, AT4G32950, AT4G37409, AT4G37850, AT4G39720, AT5G01070, AT5G09280, AT5G10400, AT5G10410, AT5G10970, AT5G11230, AT5G11240, AT5G22430, AT5G24200, AT5G25870, AT5G35580, AT5G38010, AT5G40020, AT5G40690, AT5G44730, AT5G47330, AT5G51630, AT5G54150, AT5G55131, AT5G55690,
AT5G56020, AT5G58400, AT5G59732, AT5G61340, AT5G64710, AT5G65000, AT5G66150, AT5G66220, AT5G66780, ATGA2OX1, ATSPS4F, BBM, BBX31, BR6OX2, CaS, CBF4, CKX5, CPK33, CYP96A15, DL1, FOP1, FSD1, GDPD6, GH9C3, GL22,
GL3, GT2, HBI1, HGO, HOS10, HSP81-2, Hsp81.4, HY5, IDL1, IPS1, JRG21, KPL, LAC6, LBD40, LECRKA4.2, LRB3, MAN1, MGDC, MSRB5, MYB7, NAC060, NAC074, NDB4, NIT1, NSP3,
OCP3, OHP2, PEPC1, PHT3;2, PP2-B6, PPI2, PRN, PUM8, PYD4, RD26, RHL1, RVE8, SERAT3;2, SPP1, TDF1, TET9, TOC34, TPI, UBQ9, UF3GT, UMAMIT30, WOX12, WOX2, WOX5, WRKY29,
WRKY49, WRKY57, WRKY67, XTH7
